cell death activator CIDE-C
KEGG ortholog K25878
Symbol: CIDEC

Pathways:
* map04900 (map04900)
* Regulation of lipolysis in adipocytes (map04923)

Diseases:
* Familial partial lipodystrophy (H00420)

Genes in model organisms:
* Homo sapiens (human): CIDEC
* Mus musculus (house mouse): Cidec
* Rattus norvegicus (rat): Cidec
* Danio rerio (zebrafish): cidec

References:
* Liang L et al. Molecular cloning and characterization of CIDE-3, a novel member of the cell-death-inducing DNA-fragmentation-factor (DFF45)-like effector family. Biochem J 370:195-203 (2003) doi:10.1042/BJ20020656
